Pathway figure: The classic endogenous miRNA pathway and mechanisms of action
Paper: MicroRNAs in the Host Response to Viral Infections of Veterinary Importance. Mohamed Samir, et al. Front Vet Sci. 2016;3:86. PMC5065965, Figure 1
Automatic matches of the figure's words to Homo sapiens gene names (unchecked): DICER1, SCPEP1, DROSHA

Caption: The classic endogenous miRNA pathway and mechanisms of action. In the nucleus, pri-miRNA is transcribed by RNA polymerase II and further processed by the Drosha enzyme to produce pre-miRNA, which is then transported into the cytoplasm. There it is cleaved by the Dicer enzyme into the miRNA duplex. The guide strand is uploaded onto the RNA-induced silencing complex (RISC) to regulate gene expression by causing either target mRNA degradation or translation repression. Cytoplasmic-nuclear shuttle is possible for some miRNAs (e.g., miR-29b, miR-320, and miR-373). Adapted from Wikimedia Commons (“Difference DNA RNA-EN.SVG”).
